MNXR197070: reaction in the MetaNetX namespace

Reaction: a reduced two electron carrier (MNXM36) + 3-dehydroteasterone (MNXM734861) = teasterone (MNXM740746) + Acceptor (MNXM8975)
Not balanced or not checked.
Compounds:
- a reduced two electron carrier (MNXM36; metacycM:Donor-H2), H4*, charge 0, SMILES [H][*]([H])([H])[H]
- 3-dehydroteasterone (MNXM734861; chebi:20000), C28H46O4, charge 0, SMILES CC(C)[C@H](C)[C@@H](O)[C@H](O)[C@@H](C)[C@H]1CC[C@H]2[C@@H]3CC(=O)[C@H]4CC(=O)CC[C@]4(C)[C@H]3CC[C@]12C
- teasterone (MNXM740746; chebi:26863), C28H48O4, charge 0, SMILES CC(C)[C@H](C)[C@@H](O)[C@H](O)[C@@H](C)[C@H]1CC[C@H]2[C@@H]3CC(=O)[C@H]4C[C@@H](O)CC[C@]4(C)[C@H]3CC[C@]12C
- Acceptor (MNXM8975; keggC:C00028)

The same reaction in each source database:
- ModelSEED rxn45726: Teasterone + Acceptor = 3-Dehydroteasterone + Donor-H2
